A biosynthetic gene cluster
Organism: Actinomadura sp. WMMA1423 (NCBI taxon 2591108)
Biosynthetic class: NRPS, Type I
Locus: NZ_CP041244.1, positions 793880-907542
Annotation: completeness unknown, quality questionable.

Genes, in cluster order
- FKD65_RS04195 (WP_141576235.1): acyl-CoA dehydrogenase family protein. predicted role: biosynthetic, additional; domains Acyl-CoA_dh_N, Acyl-CoA_dh_M, Acyl-CoA_dh_1
- FKD65_RS04200 (WP_141576236.1): HGxxPAAW family protein
- FKD65_RS04205 (WP_141576237.1): hypothetical protein
- FKD65_RS04210 (WP_141576238.1): glutamate--cysteine ligase. predicted role: biosynthetic, additional; EC 6.3.2.2
- FKD65_RS04215 (WP_141576239.1): sensor histidine kinase
- FKD65_RS04220 (WP_240809957.1): phosphotransferase. predicted role: biosynthetic, additional; domains APH
- FKD65_RS04225 (WP_141576241.1): hypothetical protein
- FKD65_RS04230 (WP_141576242.1): DoxX family membrane protein
- FKD65_RS04235 (WP_141576243.1): GNAT family N-acetyltransferase. EC 2.3.1.-
- FKD65_RS04240 (WP_240810283.1): SAM-dependent methyltransferase. predicted role: other; EC 2.1.1.-
- FKD65_RS04245 (WP_141576245.1): acyltransferase. predicted role: biosynthetic, additional; EC 2.3.-.-
- FKD65_RS04250 (WP_141576246.1): helix-turn-helix domain-containing protein
- FKD65_RS04255 (WP_205718541.1): alpha/beta hydrolase-fold protein
- FKD65_RS04260 (WP_141576247.1): DMT family transporter
- FKD65_RS44005 (WP_168220944.1): hypothetical protein
- FKD65_RS44010: D-beta-D-heptose 1-phosphate adenosyltransferase
- FKD65_RS04270 (WP_141576248.1): ABC transporter substrate-binding protein. predicted role: transport
- FKD65_RS04275 (WP_205718542.1): branched-chain amino acid ABC transporter permease. predicted role: transport
- FKD65_RS04280 (WP_141576249.1): branched-chain amino acid ABC transporter permease
- FKD65_RS04285 (WP_141576250.1): ABC transporter ATP-binding protein. predicted role: transport
- FKD65_RS04290 (WP_141576251.1): ABC transporter ATP-binding protein. predicted role: transport
- FKD65_RS04295 (WP_141576252.1): TetR/AcrR family transcriptional regulator. predicted role: regulatory
- FKD65_RS04300 (WP_240809958.1): long-chain fatty acid--CoA ligase. predicted role: biosynthetic, additional; domain order AMP-binding
- FKD65_RS44745 (WP_205718543.1): hypothetical protein
- FKD65_RS04310 (WP_141576253.1): PHB depolymerase family esterase
- FKD65_RS04315 (WP_141576254.1): MbtH family protein. predicted role: biosynthetic, additional
- FKD65_RS04320 (WP_141576255.1): lysine N(6)-hydroxylase/L-ornithine N(5)-oxygenase family protein. predicted role: biosynthetic; domains Orn_monoox, Pyr_redox_2
- FKD65_RS04325 (WP_141576256.1): iron-siderophore ABC transporter substrate-binding protein. predicted role: transport
- FKD65_RS04330 (WP_141576257.1): non-ribosomal peptide synthetase. predicted role: biosynthetic; domain order Condensation_LCL - AMP-binding - PCP - Condensation_LCL - AMP-binding - PCP - Condensation_DCL - AMP-binding - nMT - PCP - Condensation_LCL - PCP
- FKD65_RS04335 (WP_240809959.1): salicylate synthase. predicted role: biosynthetic; domains SalSyn; EC 4.2.99.21
- FKD65_RS45345 (WP_240809960.1): zinc finger domain-containing protein
- FKD65_RS04345 (WP_141576258.1): toxin glutamine deamidase domain-containing protein
- FKD65_RS04350 (WP_141576259.1): hypothetical protein
- FKD65_RS04355 (WP_141576260.1): exonuclease
- FKD65_RS04360 (WP_205718545.1): isochorismatase family protein
- FKD65_RS04365 (WP_141576261.1): hypothetical protein
- FKD65_RS04370 (WP_205718546.1): alpha-ketoglutarate-dependent dioxygenase AlkB
- FKD65_RS04375 (WP_141576263.1): TROVE domain-containing protein
- FKD65_RS04380 (WP_141576264.1): GyrI-like domain-containing protein
- FKD65_RS04385 (WP_141576265.1): PadR family transcriptional regulator
- FKD65_RS04390 (WP_141576266.1): hypothetical protein
- FKD65_RS04395 (WP_141576267.1): hypothetical protein. predicted role: other
- FKD65_RS04400 (WP_141576268.1): DEAD/DEAH box helicase. predicted role: other
- brxD (FKD65_RS04405, WP_141576269.1): BREX system ATP-binding protein BrxD
- pglZ (FKD65_RS04410, WP_168220945.1): BREX-2 system phosphatase PglZ
- FKD65_RS04415 (WP_141576271.1): phage resistance protein
- pglX (FKD65_RS04420, WP_141576272.1): BREX-2 system adenine-specific DNA-methyltransferase PglX. EC 2.1.1.72
- FKD65_RS04425 (WP_141576273.1): hypothetical protein
- FKD65_RS04430 (WP_141576274.1): hypothetical protein
- FKD65_RS04440 (WP_141576275.1): hypothetical protein
- FKD65_RS04445 (WP_205718547.1): hypothetical protein
- FKD65_RS04450 (WP_141576276.1): hypothetical protein
- FKD65_RS44015 (WP_168220946.1): TIGR04222 domain-containing membrane protein
- FKD65_RS44020 (WP_168220947.1): hypothetical protein
- FKD65_RS04460 (WP_141576277.1): hypothetical protein
- FKD65_RS04465 (WP_141576278.1): hypothetical protein
- FKD65_RS04470 (WP_240809961.1): helix-turn-helix transcriptional regulator
- FKD65_RS04475 (WP_141576279.1): DUF397 domain-containing protein
- pglX (FKD65_RS04480, WP_141576280.1): BREX-2 system adenine-specific DNA-methyltransferase PglX. EC 2.1.1.72
- pglW (FKD65_RS04485, WP_168220948.1): BREX system serine/threonine kinase PglW. predicted role: regulatory; domains Pkinase
- FKD65_RS04490 (WP_240809962.1): DUF262 domain-containing protein
- FKD65_RS04495 (WP_141576283.1): hypothetical protein
- FKD65_RS04500 (WP_141576284.1): AMP-binding protein. predicted role: biosynthetic, additional; domain order AMP-binding
- FKD65_RS04505 (WP_141586355.1): aspartate 1-decarboxylase. EC 4.1.1.11
- entS (FKD65_RS04510, WP_141576285.1): enterobactin transporter EntS. predicted role: transport
- FKD65_RS04515 (WP_141576286.1): non-ribosomal peptide synthetase. predicted role: biosynthetic; domain order PP-binding - Heterocyclization - AMP-binding - PCP
- FKD65_RS04520 (WP_141576287.1): iron chelate uptake ABC transporter family permease subunit. predicted role: transport
- FKD65_RS04525 (WP_141576288.1): iron chelate uptake ABC transporter family permease subunit. predicted role: transport
- FKD65_RS45350: TetR/AcrR family transcriptional regulator
- FKD65_RS45355 (WP_240810284.1): hypothetical protein
- FKD65_RS04535 (WP_141576290.1): ABC transporter ATP-binding protein. predicted role: transport
- FKD65_RS04540 (WP_141576291.1): ABC transporter permease
- FKD65_RS04545 (WP_141576292.1): STAS domain-containing protein
- FKD65_RS44025 (WP_168220949.1): sensor histidine kinase. predicted role: regulatory
- FKD65_RS04555 (WP_141576293.1): response regulator transcription factor. predicted role: regulatory
- FKD65_RS04560 (WP_141576294.1): histidine kinase. predicted role: regulatory
- dinB (FKD65_RS04565, WP_240809963.1): DNA polymerase IV. EC 2.7.7.7
- FKD65_RS04570 (WP_240809964.1): glycoside hydrolase family 48 protein
- FKD65_RS04575 (WP_141576297.1): LacI family DNA-binding transcriptional regulator. predicted role: regulatory
- FKD65_RS04580 (WP_141576298.1): cellulase family glycosylhydrolase
- FKD65_RS04585: glycoside hydrolase family 6 protein

References: PMID 31380646, doi:10.1021/acs.orglett.9b02159, url:https://www.chemspider.com/chemical-structure.76003976.html, url:https://www.chemspider.com/Chemical-Structure.76003974.html

This cluster makes madurastatin D1, madurastatin D2, (-)-Madurastatin C1 (MIBiG BGC0002686).

Compounds
- madurastatin D1: C28H39N7O9, 617.2809 Da; SMILES ON(C(CCNC(CNC([C@H]1N=C(C2=C(O)C=CC=C2)OC1)=O)=O)=O)CCC[C@@H]3C(N([C@@H]4CCCN(O)C4=O)[C@]([H])(C)N3C)=O; bioactivity: Antibiotic (antibacterial); structure evidence: NMR [doi:10.1021/acs.orglett.9b02159]; Mass spectrometry [doi:10.1021/acs.orglett.9b02159]; database ids npatlas:NPA026822
- madurastatin D2: C29H41N7O9, 631.2966 Da; SMILES ON(C(CCNC(CNC([C@H]1N=C(C2=C(O)C=CC=C2)OC1)=O)=O)=O)CCC[C@@H]3C(N([C@@H]4CCCN(O)C4=O)C(C)(C)N3C)=O; bioactivity: Antibiotic (antibacterial); structure evidence: NMR [url:https://www.chemspider.com/chemical-structure.76003976.html, doi:10.1021/acs.orglett.9b02159]; Mass spectrometry [doi:10.1021/acs.orglett.9b02159]; database ids npatlas:NPA026823
- (-)-Madurastatin C1: C26H37N7O9, 591.2653 Da; SMILES CN[C@H](CCCN(O)C(CCNC(CNC([C@H]1N=C(C2=C(O)C=CC=C2)OC1)=O)=O)=O)C(N[C@@H]3CCCN(O)C3=O)=O; bioactivity: Antibiotic (antibacterial); structure evidence: NMR [url:https://www.chemspider.com/Chemical-Structure.76003974.html, doi:10.1021/acs.orglett.9b02159]; Mass spectrometry [doi:10.1021/acs.orglett.9b02159]; database ids npatlas:NPA026821